Organism: Homo sapiens
Modification: phosphorylation

Substrates and sites (the sources may list a subunit or partner of the modifying enzyme):
- AIFM1: Thr281 [PhosphoSite, SIGNOR, Sparser; PMID 33867848]
- BAD: Ser75 [HPRD, KEA, PhosphoSite, RLIMS-P, SIGNOR, Sparser, phosphoELM; PMID 10521512, 10837486, 10880354, 12897128, 9381178, 15037618, 15226424, 15972258, 16403219, 20567954, 23162742, 28007610, 33498615]
- CTNND1: Ser288 [Sparser, dbPTM; PMID 28007610, 18220336, 18669648, 20564219]
- DDX5: Thr69 [SIGNOR; PMID 34936874]
- DNPEP: Ser109 [PhosphoSite]; Ser119 [SIGNOR; PMID 31219614]
- GATA1: Ser161 [PhosphoSite, RLIMS-P, SIGNOR, Sparser; PMID 25726523, 33867848]; Ser187 [PhosphoSite, RLIMS-P, SIGNOR, Sparser; PMID 25726523]
- PACSIN1: Ser346 [SIGNOR; PMID 22371566]
- [this protein]: His19 [SIGNOR; PMID 12860998]; His22 [SIGNOR; PMID 12860998]; Ser573 [HPRD, KEA, PhosphoSite, phosphoELM; PMID 11756552]
- SNPH: Ser56 [PhosphoSite]; Ser59 [PhosphoSite]; Thr63 [PhosphoSite]; Ser64 [PhosphoSite]
- TCF3: Ser39 [PhosphoSite, RLIMS-P, SIGNOR; PMID 26212009]

Enzyme: PAK5
Protein name: Serine/threonine-protein kinase PAK 5